NFIL3: innate immunity interactions
Curated in InnateDB. Organism: Homo sapiens.

- EGR1 interacts with NFIL3 (physical association; NFIL3 dna). chromatin immunoprecipitation assay, lymphocyte, chronic myeloid leukemia cell line, PMID 20690147